FOXO1-CEBPB
Signalling relations curated in SPIKE. Organism: Homo sapiens.

- Complex with members: FOXO1, CEBPB
- Downstream: FOXO1-CEBPB inhibits (-) WNT10B by transcription regulation [Chung 2011, PMID 21760632]
- Downstream: FOXO1-CEBPB activates (+) PRL by transcription regulation [van der Vos 2008, PMID 18391971]